Depiction of Wnt
Signaling Dysregulation in TNBC Cells When Compared
to Healthy, Noncancerous Cells
FZD7-Targeted Nanoparticles
to Enhance Doxorubicin
Treatment of Triple-Negative Breast Cancer. Elise
C. Hoover, et al. ACS Omega. 2024 Mar 26;9(12). PMC10976388, S1

In healthy noncancerous cells, a destruction complex comprised of APC, Axin, GSK-3β, and CK1α degrades β-catenin in the cytoplasm via ubiquitin-mediated proteolysis. This prevents β-catenin movement to the nucleus, therefore leaving downstream Wnt genes off. In TNBC cells, extracellular Wnt ligands bind to overexpressed Frizzled7 (FZD7) receptors, which recruits disheveled to the receptor to inhibit the destruction complex. This allows β-catenin to accumulate in the cytoplasm before translocating to the nucleus to activate the transcription of Wnt target genes that promote oncogenesis. Adapted from “Wnt Signaling Pathway Activation and Inhibition”, by BioRender.com (2023). Retrieved from https://app.biorender.com/biorender-templates

Possible Homo sapiens genes, matched automatically to the figure's text: WNT1, WNT2, WNT2B, WNT3, WNT3A, WNT4, WNT6, WNT7A, WNT7B, WNT8A, WNT8B, WNT9A, WNT9B, WNT10A, WNT10B, WNT11, WNT16, WNT5A, WNT5B, RPSA, LRP1, PTPRA, MVP, LRP5, LRP6, APC, PROC, AXIN1, AXIN2, GSK3A, GSK3B, CTNNB1, CSNK1A1, FZD7, HNF4A, BCL9
